(1R,2R,3S,8R,10R,11R,15S,16S)-3-(acetyloxy)-15-[(4R)-4-[(2S)-3,3-dimethyloxiran-2-yl]-1,4-dihydroxybutan-2-yl]-2,7,7,11,16-pentamethyl-5-oxo-6-oxatetracyclo[9.7.0.0(2,8).0(12,16)]octadec-12-en-10-yl acetate + reduced [NADPH--hemoprotein reductase] + O2 = (1R,2R,3S,8R,10R,11R,15S,16S)-3-(acetyloxy)-15-(1-hydroxy-4-oxobutan-2-yl)-2,7,7,11,16-pentamethyl-5-oxo-6-oxatetracyclo[9.7.0.0(2,8).0(12,16)]octadec-12-en-10-yl acetate + 2-methylpropanoate + oxidized [NADPH--hemoprotein reductase] + H2O + 2 H(+)
Rhea reaction RHEA:80347

Participants:
- (1R,2R,3S,8R,10R,11R,15S,16S)-3-(acetyloxy)-15-[(4R)-4-[(2S)-3,3-dimethyloxiran-2-yl]-1,4-dihydroxybutan-2-yl]-2,7,7,11,16-pentamethyl-5-oxo-6-oxatetracyclo[9.7.0.0(2,8).0(12,16)]octadec-12-en-10-yl acetate [(1R,2R,3S,8R,10R,11R,15S,16S)-3-(acetyloxy)-15-[(4R)-4-[(2S)-3,3-dimethyloxiran-2-yl]-1,4-dihydroxybutan-2-yl]-2,7,7,11,16-pentamethyl-5-oxo-6-oxatetracyclo[9.7.0.02,8.012,16]octadec-12-en-10-yl acetate]: CHEBI:231480; formula C34H52O9, charge 0; SMILES CC(=O)O[C@H]1CC(=O)OC(C)(C)[C@@H]2C[C@@H](OC(C)=O)[C@@]3(C)C4=CC[C@@H](C(CO)C[C@@H](O)[C@@H]5OC5(C)C)[C@]4(C)CC[C@@H]3[C@@]12C
- reduced [NADPH--hemoprotein reductase]: GENERIC:11964; reactive part FMNH2 (CHEBI:57618)
- O2 [dioxygen]: CHEBI:15379; formula O2, charge 0; SMILES O=O
- (1R,2R,3S,8R,10R,11R,15S,16S)-3-(acetyloxy)-15-(1-hydroxy-4-oxobutan-2-yl)-2,7,7,11,16-pentamethyl-5-oxo-6-oxatetracyclo[9.7.0.0(2,8).0(12,16)]octadec-12-en-10-yl acetate [(1R,2R,3S,8R,10R,11R,15S,16S)-3-(acetyloxy)-15-(1-hydroxy-4-oxobutan-2-yl)-2,7,7,11,16-pentamethyl-5-oxo-6-oxatetracyclo[9.7.0.02,8.012,16]octadec-12-en-10-yl acetate]: CHEBI:231481; formula C30H44O8, charge 0; SMILES CC(=O)O[C@H]1CC(=O)OC(C)(C)[C@@H]2C[C@@H](OC(C)=O)[C@@]3(C)C4=CC[C@@H](C(CO)CC=O)[C@]4(C)CC[C@@H]3[C@@]12C
- 2-methylpropanoate [isobutyrate]: CHEBI:48944; formula C4H7O2, charge -1; SMILES CC(C)C(=O)[O-]
- oxidized [NADPH--hemoprotein reductase]: GENERIC:11965; reactive part FMN (CHEBI:58210)
- H2O [water]: CHEBI:15377; formula H2O, charge 0; SMILES O
- 2 x H(+) [hydron]: CHEBI:15378; formula H, charge 1; SMILES [H+]
Reaction SMILES (left to right): [H][C@]12CC[C@]3(C)C(=CC[C@@]3([H])C(CO)C[C@@H](O)[C@@H]3OC3(C)C)[C@]1(C)[C@H](OC(C)=O)C[C@@]1([H])C(C)(C)OC(=O)C[C@H](OC(C)=O)[C@]21C.CC1=C(C)C=C2C(=C1)NC1=C(NC(=O)NC1=O)N2C[C@H](O)[C@H](O)[C@H](O)COP(=O)([O-])[O-].O=O>>[H][C@]12CC[C@]3(C)C(=CC[C@@]3([H])C(CO)CC=O)[C@]1(C)[C@H](OC(C)=O)C[C@@]1([H])C(C)(C)OC(=O)C[C@H](OC(C)=O)[C@]21C.CC(C)C(=O)[O-].CC1=C(C)C=C2C(=C1)/N=C1/C(=O)[N-]C(=O)N=C1N2C[C@H](O)[C@H](O)[C@H](O)COP(=O)([O-])[O-].[H]O[H].[H+].[H+]
Status: approved, chemically balanced.

Enzymes curated in Swiss-Prot (1 proteins, 1 organisms):
- Citrus sinensis (Sweet orange) (Citrus aurantium var. sinensis): CYP716AD2, Cytochrome P450 family 716 subfamily AD polypeptide 2 (A0A067DE75; physiological direction left-to-right; experimental; PMID:36701471)

Literature: PMID:36701471
